# RAP2B
Organism: Homo sapiens
Identifier: P61225
Protein name: Ras-related protein Rap-2b

Regulation collected from pathway and interaction resources:
Signalling regulators without a cited paper, each activates RAP2B: CXCL12, CXCR4, RAPGEF3 [Wang]
AR (Androgen receptor) regulates transcription of RAP2B [HTRIdb; PMID 20610535]
FOXP3 (Forkhead box protein P3) regulates transcription of RAP2B [HTRIdb; PMID 20554955]
hsa-miR-1184 targets the mRNA of RAP2B [miRTarBase; PMID 36958293]
Binding partners, no direction known: PDE6D [HPRD, SPIKE; PMID 11786539, 16189514]; RALGDS [HINT, HPRD, Lit-BM-17; PMID 10085114, 11786539]; RAPGEF2 [HINT, HPRD; PMID 10608883, 10934204]; RUNDC3A [HPRD, HuRI, IntAct, SPIKE; PMID 16189514, 25416956]

Intercellular roles and location: intracellular, tight junction